FUCA1 (Homo sapiens): relations recorded in Comparative Toxicogenomics Database
Gene-to-gene relations here were derived automatically, often by joining two papers through a shared chemical. They need not mean that one gene acts on the other.

FUCA1 has its expression controlled by AHR [PMID 20064835]; TGFB1 [PMID 30165855].
FUCA1 is affected by (-)-demecolcine [PMID 23649840]; 17beta-estradiol [PMID 30165855]; 3,3',4,4',5-pentachlorobiphenyl [PMID 23146750]; 5-aza-2'-deoxycytidine [PMID 23300844]; Aflatoxin B2 alpha [PMID 30157460]; Arsenic Trioxide [PMID 20458559]; N(alpha)-methyl-L-tryptophan [PMID 31054353]; Resveratrol [PMID 19167446]; T-2 toxin [PMID 31863870]; all-trans-retinoic acid [PMID 15498508, 23830798, 33167477]; aristolochic acid A [PMID 33212167]; benzo[a]pyrene [PMID 20064835, 26001963, 27901495]; benzo[a]pyrene diol epoxide I [PMID 20382639]; cisplatin [PMID 19561079, 23300844, 27392435, 27594783]; copper(II) sulfate [PMID 19549813]; coumestrol [PMID 19167446]; cyclosporin A [PMID 20106945, 25562108]; deoxynivalenol [PMID 31863870]; doxorubicin [PMID 29803840]; ethyl methanesulfonate [PMID 23649840]; folic acid [PMID 21867686]; formaldehyde [PMID 23649840]; ivermectin [PMID 32959892]; methyl methanesulfonate [PMID 23649840]; nickel atom [PMID 23195993].
FUCA1 is affected by nickel sulfate [PMID 16780908]; ochratoxin A [PMID 30559759]; paracetamol [PMID 22230336, 25458485]; pesticide [PMID 30678827]; protein kinase inhibitor [PMID 28003376]; silicon dioxide [PMID 25895662]; sunitinib [PMID 31533062]; tamibarotene [PMID 15498508]; temozolomide [PMID 31758290]; torkinib [PMID 30679557]; valproic acid [PMID 23179753, 25979313, 27188386]; zoledronic acid [PMID 24714768].